OSGEP: pathway-derived functional interactions
Reactome functional interaction network. Organism: Homo sapiens.

OSGEP is functionally linked, without direction, to [same complex] GON7, LAGE3, TP53RK, TPRKB.